Pathway figure: CK1 exerts both positive and negative roles in Hh signaling by phosphorylating multiple targets
Paper: Hedgehog-induced phosphorylation by CK1 sustains the activity of Ci/Gli activator. Qing Shi, et al. Proc Natl Acad Sci U S A. 2014 Dec 30;111(52):E5651-E5660. PMC4284548, Fig. 6

Caption: CK1 exerts both positive and negative roles in Hh signaling by phosphorylating multiple targets. (A) CK1 regulates Hh signaling at multiple levels. In the absence of Hh, CK1 phosphorylates Ci/Gli to promote Slimb/βTRCP-mediated proteolytic processing that generates the repressor forms of Ci/Gli (step 1). In Hh-stimulated cells, CK1 phosphorylates Smo to promote Ci/Gli activation (step 2) and protects the activated Ci/Gli from HIB/SPOP-mediated degradation (step 3). (B, Left) Under normal circumstances, CK1 attenuates HIB/SPOP-mediated degradation of Ci/Gli, allowing CiA/GliA to accumulate above certain thresholds necessary for the expression of Hh target genes. (Right) When CK1 activity is reduced, CiA/GliA no longer is protected, leading to accelerated degradation of CiA/GliA by HIB/SPOP and premature loss of Hh pathway activity. See text for details.
